Organism: Homo sapiens
Source: UniProt keyword, keyword

Members (84):
CH25H, COQ6, COQ7, CYP11A1, CYP11B1, CYP11B2, CYP17A1, CYP19A1, CYP1A1, CYP1A2, CYP1B1, CYP20A1, CYP21A2, CYP24A1, CYP26A1, CYP26B1, CYP26C1, CYP27A1, CYP27B1, CYP27C1, CYP2A13, CYP2A6, CYP2A7, CYP2B6, CYP2C18, CYP2C19, CYP2C8, CYP2C9, CYP2D6, CYP2D7, CYP2E1, CYP2F1, CYP2J2, CYP2R1, CYP2S1, CYP2U1, CYP2W1, CYP39A1, CYP3A4, CYP3A43, CYP3A5, CYP3A7, CYP46A1, CYP4A11, CYP4A22, CYP4B1, CYP4F11, CYP4F12, CYP4F2, CYP4F22
CYP4F3, CYP4F8, CYP4V2, CYP4X1, CYP4Z1, CYP51A1, CYP7A1, CYP7B1, CYP8B1, DBH, DOHH, FMO1, FMO2, FMO3, FMO4, FMO5, FMO6P, JMJD7, KMO, MICAL1, MICAL2, MICAL3, MOXD1, MOXD2P, OSGIN1, OSGIN2, PAH, PAM, TBXAS1, TH, TPH1, TPH2, TYR, TYRP1

Category: Monooxygenase